Organism: Legionella pneumophila subsp. pneumophila (strain Philadelphia 1 / ATCC 33152 / DSM 7513)

Sub-pathway: D-alanine from L-alanine
Step 1 of 1: Alanine racemase, gene alr (lpg0739), UniProt Q5ZXJ2, EC 5.1.1.1
  L-alanine = D-alanine [RHEA:20249]
  Cofactors: pyridoxal 5'-phosphate
  Function: Catalyzes the interconversion of L-alanine and D-alanine. May also act on other amino acids.
  Evidence for the pathway: by sequence model

Pathway: D-alanine biosynthesis (amino-acid biosynthesis) in Legionella pneumophila subsp. pneumophila (strain Philadelphia 1 / ATCC 33152 / DSM 7513).
